3alpha(or 20beta)-hydroxysteroid dehydrogenase
EC 1.1.1.53
Class: Oxidoreductases > Acting on the CH-OH group of donors > With NAD+ or NADP+ as acceptor
Systematic name: 3alpha(or 20beta)-hydroxysteroid:NAD+ oxidoreductase
Also called: cortisone reductase; (R)-20-hydroxysteroid dehydrogenase; 20beta-hydroxy steroid dehydrogenase; Delta4-3-ketosteroid hydrogenase; 20beta-hydroxysteroid dehydrogenase; 3alpha,20beta-hydroxysteroid:NAD+-oxidoreductase; NADH-20beta-hydroxysteroid dehydrogenase; 20beta-HSD

Reaction:
- androstan-3alpha,17beta-diol + NAD+ = 17beta-hydroxyandrostan-3-one + NADH + H+

Reactions in KEGG:
- Androstan-3alpha,17beta-diol + NAD+ <=> Dihydrotestosterone + NADH + H+ (R04330)
- Cortolone + NAD+ <=> Tetrahydrocortisone + NADH + H+ (R04831)
- Cortol + NAD+ <=> Urocortisol + NADH + H+ (R04834)
- 3alpha,20alpha,21-Trihydroxy-5beta-pregnan-11-one + NAD+ <=> 3alpha,21-Dihydroxy-5beta-pregnane-11,20-dione + NADH + H+ (R04844)
- Pregnanediol + NAD+ <=> Pregnanolone + NADH + H+ (R04847)

Substrates:
- androstan-3alpha,17beta-diol; NAD+

Products:
- 17beta-hydroxyandrostan-3-one; NADH; H+

Pathways:
- Steroid hormone biosynthesis (map00140)
- Metabolic pathways (map01100)

Comment:
- The 3alpha-hydroxy group or 20beta-hydroxy group of pregnane and androstane steroids can act as donor.

Orthologs:
- 3alpha(or 20beta)-hydroxysteroid dehydrogenase (fabG3, K00038)

History:
- EC 1.1.1.53 created 1961, modified 1986

References:
- Edwards CA and Orr JC. Comparison of the 3alpha-and 20beta-hydroxysteroid dehydrogenase activities of the cortisone reductase of Streptomyces hydrogenans. Biochemistry 17:4370-6 (1978) PMID:718844
- HUEBENER HJ and SAHRHOLZ FG. [20 beta-Hydroxysteroid dehydrogenase. 2. Preparation and crystallization.] Biochem Z 333:95-105 (1960) PMID:14403761
- HUEBENER HJ et al. [20 beta-Hydroxysteroid dehydrogenase, a new crystalline enzyme.] Biochim Biophys Acta 35:270-2 (1959) PMID:14403760
- LYNN WS Jr and BROWN RH. The conversion of progesterone to androgens by testes. J Biol Chem 232:1015-30 (1958) PMID:13549484
- Strickler RC et al. Study of 3 alpha, 20 beta-hydroxysteroid dehydrogenase with an enzyme-generated affinity alkylator: dual enzyme activity at a single active site. Biochemistry 19:4950-4 (1980) PMID:6936053
- Sweet F and Samant BR. Bifunctional enzyme activity at the same active site: study of 3 alpha and 20 beta activity by affinity alkylation of 3 alpha, 20 beta-hydroxysteroid dehydrogenase with 17-(bromoacetoxy)steroids. Biochemistry 19:978-86 (1980) PMID:6928375
